C-CFTR-NHERF(PDZ1 domain)-ezrin complex

Organism: Homo sapiens

Subunits:
Cystic fibrosis transmembrane conductance regulator (CFTR, UniProt P13569), EC 3.6.3.49. Involved in the transport of chloride ions. May regulate bicarbonate secretion and salvage in epithelial cells by regulating the SLC4A7 transporter. Can inhibit the chloride channel activity of ANO1. Plays a role in the chloride and bicarbonate homeostasis during sperm epididymal maturation and capacitation.
Ezrin (EZR, UniProt P15311). Probably involved in connections of major cytoskeletal structures to the plasma membrane. In epithelial cells, required for the formation of microvilli and membrane ruffles on the apical pole. Along with PLEKHG6, required for normal macropinocytosis.
Na(+)/H(+) exchange regulatory cofactor NHE-RF1 (SLC9A3R1, UniProt O14745). Scaffold protein that connects plasma membrane proteins with members of the ezrin/moesin/radixin family and thereby helps to link them to the actin cytoskeleton and to regulate their surface expression. Necessary for recycling of internalized ADRB2. Was first known to play a role in the regulation of the activity and subcellular location of SLC9A3. Necessary for cAMP-mediated phosphorylation and inhibition of SLC9A3. May enhance Wnt signaling. May participate in HTR4 targeting to microvilli. Interacts with MCC